Staurosporine (part 1 of 2)
Homo sapiens, Comparative Toxicogenomics Database, MeSH D019311

Staurosporine results in increased cleavage of protein:
- CASP6, CASP7, CASP9, LMNA, PTGES3, SPTAN1 (PMID 26124276)
- CASP2 (PMID 10663630)
- CASP3 (PMID 18178165)
- CASP8 (PMID 24658017)
- MCL1 (PMID 16007152)
- PARP1 (PMID 18451153)
- PPP3CA (PMID 10898953)
- VDR (PMID 18832097)

Staurosporine results in increased activity of protein:
- CASP10, CASP8, CASP9 (PMID 19352495)
- ACHE (PMID 20338155)
- CASP1 (PMID 16927020)
- CASP3 (PMID 10663630)
- CASP7 (PMID 16402917)
- NTS (PMID 18313772)
- SLC12A5 (PMID 20086212)
- SLC6A3 (PMID 19032594)

Staurosporine results in decreased expression of protein:
- BAG3, BAG4, BAG6 (PMID 19352495)
- BIRC5 (PMID 16225760)
- CASP3 (PMID 38748041)

Staurosporine results in decreased activity of protein:
- ABCB11 (PMID 20829430)
- EIF2AK2 (PMID 12890478)
- IL5 (PMID 12562334)
- TERT (PMID 9434777)

Staurosporine results in increased expression of protein:
- BID (PMID 19552762)
- IL33 (PMID 25747661)
- WT1 (PMID 12914969)

Staurosporine results in increased expression of protein alternative form:
- ACHE (PMID 20338155)
- BCL2L1 (PMID 21256112)

Staurosporine results in increased expression of protein modified form:
- CASP3, CASP7 (PMID 27539959)

Staurosporine results in decreased expression of mRNA:
- ADM (PMID 19253104)

Staurosporine affects the localization of protein:
- CASP1 (PMID 16927020)

Staurosporine results in increased secretion of protein:
- CASP3 (PMID 26963176)

Staurosporine binds to protein:
- CHRM1 (PMID 10860942)

Staurosporine results in increased expression of mRNA:
- DDIT3 (PMID 32870474)

Staurosporine results in decreased expression of protein modified form:
- NFE2L2 (PMID 30703377)

Interactions in context:
- ACHE protein affects the susceptibility to [Staurosporine results in increased activity of CASP9 protein] (PMID 20338155)
- Staurosporine inhibits the reaction [NTS protein results in increased phosphorylation of and results in increased activity of AKT1 protein] (PMID 15177934)
- Staurosporine inhibits the reaction [Ginkgo biloba extract inhibits the reaction [APP protein results in decreased phosphorylation of CREB1 protein]] (PMID 18001288)
- Staurosporine promotes the reaction [PSEN2 protein mutant form results in increased expression of APP protein] (PMID 12556443)
- Staurosporine binds to and results in decreased activity of AR protein (PMID 25752796)
- ATG12 protein affects the susceptibility to Staurosporine (PMID 16497721)
- ATG7 protein affects the susceptibility to Staurosporine (PMID 16497721)
- BAG3 protein results in decreased susceptibility to Staurosporine (PMID 19352495)
- benzyloxycarbonylleucyl-leucyl-leucine aldehyde inhibits the reaction [Staurosporine results in increased degradation of BAG3 protein] (PMID 19352495)
- Staurosporine results in increased degradation of and results in increased ubiquitination of BAG3 protein (PMID 19352495)
- Silybin inhibits the reaction [Staurosporine promotes the reaction [Acetaldehyde results in increased expression of BAX protein]] (PMID 35158046)
- Staurosporine affects the folding of and results in increased activity of BAX protein (PMID 16007140)
- Staurosporine promotes the reaction [Acetaldehyde results in increased expression of BAX protein] (PMID 35158046)
- Staurosporine promotes the reaction [BID protein binds to BAX protein] (PMID 19552762)
- Staurosporine results in increased activity of and results in increased expression of BAX protein (PMID 19552762)
- Silybin inhibits the reaction [Staurosporine promotes the reaction [Acetaldehyde results in decreased expression of BCL2 protein]] (PMID 35158046)
- Staurosporine inhibits the reaction [Paclitaxel results in increased phosphorylation of BCL2 protein] (PMID 15907805)
- Staurosporine promotes the reaction [Acetaldehyde results in decreased expression of BCL2 protein] (PMID 35158046)
- BCL2L1 protein results in decreased susceptibility to Staurosporine (PMID 11468182)
- 3-methyladenine inhibits the reaction [BECN1 protein results in decreased susceptibility to Staurosporine] (PMID 16497721)
- BECN1 protein results in decreased susceptibility to Staurosporine (PMID 16497721)
- BIRC3 protein results in decreased susceptibility to Staurosporine (PMID 16144937)
- Nicotine affects the reaction [Staurosporine affects the localization of CASP1 protein] (PMID 16927020)
- Nicotine inhibits the reaction [Staurosporine results in increased activity of CASP1 protein] (PMID 16927020)
- Acetaminophen promotes the reaction [Staurosporine results in increased activity of CASP3 protein] (PMID 17245372)
- DOCK1 protein inhibits the reaction [Staurosporine results in increased activity of CASP3 protein] (PMID 25586182)
- ELMO1 protein inhibits the reaction [Staurosporine results in increased activity of CASP3 protein] (PMID 25586182)
- EOMES protein inhibits the reaction [Staurosporine results in increased expression of CASP3 protein modified form] (PMID 27539959)
- ginkgolide B inhibits the reaction [Staurosporine results in increased cleavage of CASP3 protein] (PMID 26775663)
- Lithium Chloride inhibits the reaction [Staurosporine results in increased activity of CASP3 protein] (PMID 19101580)
- Memantine inhibits the reaction [Staurosporine results in increased activity of CASP3 protein] (PMID 17996985)
- pifithrin inhibits the reaction [PSEN2 protein mutant form promotes the reaction [Staurosporine results in increased activity of CASP3 protein]] (PMID 12556443)
- PSEN2 protein mutant form promotes the reaction [Staurosporine results in increased activity of CASP3 protein] (PMID 12556443)
- quinoline-val-asp(OMe)-CH2-OPH inhibits the reaction [Staurosporine results in increased cleavage of CASP3 protein] (PMID 26124276)
- Rifampin inhibits the reaction [Staurosporine results in increased cleavage of CASP3 protein] (PMID 26775663)
- Staurosporine results in increased cleavage of and results in increased activity of CASP3 protein (PMID 16007152)
- Thiopental inhibits the reaction [Staurosporine results in increased activity of CASP3 protein] (PMID 18218830)
- Valproic Acid inhibits the reaction [Staurosporine results in increased activity of CASP3 protein] (PMID 19101580)
- DOCK1 protein inhibits the reaction [Staurosporine results in increased activity of CASP7 protein] (PMID 25586182)
- ELMO1 protein inhibits the reaction [Staurosporine results in increased activity of CASP7 protein] (PMID 25586182)
- EOMES protein inhibits the reaction [Staurosporine results in increased expression of CASP7 protein modified form] (PMID 27539959)
- benzyloxycarbonyl-isoleucyl-glutamyl-threonyl-aspartic acid fluoromethyl ketone inhibits the reaction [Staurosporine results in increased cleavage of CASP8 protein] (PMID 24658017)
- Staurosporine results in increased cleavage of and results in increased activity of CASP8 protein (PMID 16007152)
- Staurosporine results in increased cleavage of and results in increased activity of CASP9 protein (PMID 16007152)
- Staurosporine inhibits the reaction [Tetradecanoylphorbol Acetate results in increased expression of CD28 protein] (PMID 11465111)
- Staurosporine inhibits the reaction [Tetradecanoylphorbol Acetate results in increased expression of CDKN1A protein] (PMID 15978937)
- Staurosporine inhibits the reaction [Tretinoin results in increased phosphorylation of CDKN1B protein] (PMID 16618747)
- Staurosporine affects the reaction [KT 5720 promotes the reaction [N-Methylscopolamine binds to CHRM1 protein]] (PMID 10860942)
- Staurosporine affects the reaction [muscarinic toxin 7 binds to CHRM1 protein] (PMID 16439611)
- Staurosporine promotes the reaction [N-Methylscopolamine binds to CHRM1 protein] (PMID 10860942)
- Staurosporine promotes the reaction [N-Methylscopolamine binds to CHRM2 protein] (PMID 10860942)
- CSF2 protein affects the susceptibility to [Nitroblue Tetrazolium co-treated with Staurosporine] (PMID 8471626)
- Staurosporine affects the reaction [Formaldehyde affects the phosphorylation of CSNK2A1 protein] (PMID 36534342)
- Staurosporine inhibits the reaction [Asbestos, Crocidolite results in increased secretion of CXCL8 protein] (PMID 8969274)
- Staurosporine inhibits the reaction [Tetrachlorodibenzodioxin results in increased expression of CYP1A1 mRNA] (PMID 10696073, 15947024)
- Staurosporine inhibits the reaction [Ethanol results in increased expression of CYP2A6 mRNA] (PMID 22530035)
- Staurosporine inhibits the reaction [Ethanol results in increased expression of CYP2A6 protein] (PMID 22530035)
- Staurosporine inhibits the reaction [Calcitriol results in increased expression of CYP3A4 mRNA] (PMID 17965521)
- Staurosporine inhibits the reaction [EGF protein inhibits the reaction [Resveratrol inhibits the reaction [TP53 protein binds to MDM2 protein]]] (PMID 15542774)
- Staurosporine inhibits the reaction [EGF protein inhibits the reaction [Resveratrol results in increased phosphorylation of and results in increased activity of and results in increased localization of MAPK1 protein]] (PMID 15542774)
- Staurosporine inhibits the reaction [EGF protein inhibits the reaction [Resveratrol results in increased phosphorylation of and results in increased activity of and results in increased localization of MAPK3 protein]] (PMID 15542774)
- Staurosporine inhibits the reaction [EGF protein inhibits the reaction [Resveratrol results in increased phosphorylation of and results in increased activity of and results in increased localization of TP53 protein]] (PMID 15542774)
- Staurosporine inhibits the reaction [NTS protein results in increased phosphorylation of and results in increased activity of EGFR protein] (PMID 15177934)
- EOMES protein inhibits the reaction [Staurosporine results in increased cleavage of PARP1 protein] (PMID 27539959)
- Staurosporine binds to and results in decreased activity of ESR1 protein (PMID 25752796)
- Staurosporine binds to and results in decreased activity of ESR2 protein (PMID 25752796)
- Staurosporine inhibits the reaction [Asbestos, Crocidolite results in increased expression of F3 mRNA] (PMID 15371228)
- Staurosporine promotes the reaction [MYC protein binds to GCLC promoter] (PMID 17628013)
- Staurosporine promotes the reaction [MYC protein binds to GCLM promoter] (PMID 17628013)
- Staurosporine promotes the reaction [GRP protein modified form results in increased chemical synthesis of Inositol Phosphates] (PMID 18313772)
- Staurosporine inhibits the reaction [Acrolein results in increased expression of HMOX1 mRNA] (PMID 18048804)
- Staurosporine inhibits the reaction [Smoke analog results in increased expression of HMOX1 protein] (PMID 28108387)
- Staurosporine inhibits the reaction [VEGFA protein results in increased expression of HMOX1 protein] (PMID 12788823)
- N-(oxo-5,6-dihydrophenanthridin-2-yl)-N,N-dimethylacetamide hydrochloride inhibits the reaction [Staurosporine results in increased expression of IL33 protein] (PMID 25747661)
- Staurosporine inhibits the reaction [N-Formylmethionine Leucyl-Phenylalanine results in increased expression of ITGAM protein] (PMID 18500357)
- Staurosporine inhibits the reaction [Tetradecanoylphorbol Acetate results in increased expression of ITGAM protein] (PMID 18500357)
- Staurosporine inhibits the reaction [Tetradecanoylphorbol Acetate results in increased expression of ITGB2 protein] (PMID 16393473)
- Staurosporine inhibits the reaction [Homocysteine results in increased phosphorylation of MAPK1 protein] (PMID 16251475)
- Staurosporine inhibits the reaction [Hydrogen Peroxide results in increased phosphorylation of MAPK1 protein] (PMID 19699794)
- Staurosporine inhibits the reaction [Nicotine results in increased phosphorylation of MAPK1 protein] (PMID 17003101)
- Staurosporine inhibits the reaction [NTS protein results in increased phosphorylation of and results in increased activity of MAPK1 protein] (PMID 15177934)
- Staurosporine promotes the reaction [Resveratrol results in increased phosphorylation of and results in increased activity of and results in increased localization of MAPK1 protein] (PMID 15542774)
- Staurosporine inhibits the reaction [Homocysteine results in increased phosphorylation of MAPK3 protein] (PMID 16251475)
- Staurosporine inhibits the reaction [Hydrogen Peroxide results in increased phosphorylation of MAPK3 protein] (PMID 19699794)
- Staurosporine inhibits the reaction [Nicotine results in increased phosphorylation of MAPK3 protein] (PMID 17003101)
- Staurosporine inhibits the reaction [NTS protein results in increased phosphorylation of and results in increased activity of MAPK3 protein] (PMID 15177934)
- Staurosporine promotes the reaction [Resveratrol results in increased phosphorylation of and results in increased activity of and results in increased localization of MAPK3 protein] (PMID 15542774)
- Staurosporine inhibits the reaction [oxophenylarsine results in increased phosphorylation of MAPT protein] (PMID 10737602)
- Staurosporine inhibits the reaction [oxophenylarsine results in increased activity of MARK1 protein] (PMID 10737602)
- MCL1 results in decreased susceptibility to Staurosporine (PMID 15217956)
- Staurosporine inhibits the reaction [Homocysteine results in increased activity of MMP9 protein] (PMID 16251475)
- Staurosporine inhibits the reaction [Homocysteine results in increased expression of MMP9 protein] (PMID 16251475)
- MYC protein inhibits the reaction [Staurosporine results in increased abundance of Reactive Oxygen Species] (PMID 17628013)
- MYC protein results in decreased susceptibility to Staurosporine (PMID 17628013)
- Staurosporine inhibits the reaction [Ethanol affects the localization of NFE2L2 protein] (PMID 22530035)
- Staurosporine inhibits the reaction [sulforaphane results in increased expression of NFE2L2 protein] (PMID 30703377)
- Staurosporine inhibits the reaction [bisphenol A results in increased expression of NFKB1 protein] (PMID 20499049)
- Staurosporine inhibits the reaction [Smoke analog results in increased expression of NQO1 protein] (PMID 28108387)
- Staurosporine inhibits the reaction [Tetradecanoylphorbol Acetate results in decreased activity of NTS protein] (PMID 18313772)
- Staurosporine promotes the reaction [NTS protein results in increased chemical synthesis of Inositol Phosphates] (PMID 18313772)
- Tetradecanoylphorbol Acetate inhibits the reaction [Staurosporine results in increased activity of NTS protein] (PMID 18313772)
- Silybin inhibits the reaction [Staurosporine promotes the reaction [Acetaldehyde results in increased cleavage of PARP1 protein]] (PMID 35158046)
- Staurosporine promotes the reaction [Acetaldehyde results in increased cleavage of PARP1 protein] (PMID 35158046)
- Staurosporine binds to and results in decreased activity of PGR protein (PMID 25752796)
- Staurosporine affects the localization of and affects the activity of PRKCA protein (PMID 16225760)
- Staurosporine inhibits the reaction [Curcumin results in increased phosphorylation of PRKCD protein] (PMID 17171638)
- Staurosporine inhibits the reaction [Nicotine results in increased expression of PTGS2] (PMID 17003101)
- Staurosporine inhibits the reaction [bisphenol A results in increased expression of RELA protein] (PMID 20499049)
- Staurosporine affects the reaction [Formaldehyde affects the localization of SET protein alternative form] (PMID 36534342)
- Staurosporine inhibits the reaction [SLC12A5 protein results in increased import of Thallium] (PMID 20086212)
- Staurosporine inhibits the reaction [Phorbol 12,13-Dibutyrate affects the localization of SLC22A9 protein] (PMID 17341544)
- Staurosporine inhibits the reaction [Phorbol 12,13-Dibutyrate results in decreased activity of SLC22A9 protein] (PMID 17341544)
- Staurosporine inhibits the reaction [SLC5A6 protein results in increased transport of Biotin] (PMID 15561972)
- SNCA protein affects the reaction [Staurosporine results in increased activity of SLC6A3 protein] (PMID 19032594)
- [Staurosporine co-treated with Rotenone] promotes the reaction [SNCA protein binds to SNCA protein] (PMID 19114014)
- Staurosporine inhibits the reaction [Nicotine results in increased phosphorylation of STAT3 protein] (PMID 18448488)
- Staurosporine inhibits the reaction [Tetradecanoylphorbol Acetate affects the localization of SYNCRIP protein] (PMID 19331829)
- Staurosporine binds to and results in decreased activity of THRA protein (PMID 25752796)
- Staurosporine binds to and results in decreased activity of THRB protein (PMID 25752796)
- Staurosporine promotes the reaction [Resveratrol results in increased phosphorylation of and results in increased activity of and results in increased localization of TP53 protein] (PMID 15542774)
- Staurosporine inhibits the reaction [VEGFA protein results in increased abundance of phosphatidylbutanol] (PMID 14704231)

Effects on cell and tissue processes:
- Staurosporine results in increased activation of cysteine-type endopeptidase activity, in Induced Pluripotent Stem Cells, Neurons, Cells, Cultured (PMID 25841707)
- Staurosporine results in increased activation of cysteine-type endopeptidase activity involved in apoptotic process, in Cerebral Cortex, Neural Stem Cells, Cells, Cultured (PMID 25841707)
- Staurosporine results in increased activation of cysteine-type endopeptidase activity involved in apoptotic process, in Embryo, Mammalian, Neural Stem Cells, Cell Line (PMID 25841707)
- Staurosporine results in increased apoptotic chromosome condensation, in Neural Stem Cells, Cell Line, Tumor (PMID 26124276)
- Staurosporine results in increased apoptotic chromosome condensation, in Kidney Tubules, Proximal, Cell Line (PMID 29410032)
- 1,2-bis(2-aminophenoxy)ethane N,N,N',N'-tetraacetic acid acetoxymethyl ester inhibits the reaction [Staurosporine promotes the reaction [Cytarabine results in increased apoptotic DNA fragmentation]], in U937 Cells (PMID 7949469)
- 1,2-bis(2-aminophenoxy)ethane N,N,N',N'-tetraacetic acid acetoxymethyl ester inhibits the reaction [Staurosporine promotes the reaction [Cytarabine results in increased apoptotic DNA fragmentation]], in HL-60 Cells (PMID 7949469)
- Staurosporine promotes the reaction [Cytarabine results in increased apoptotic DNA fragmentation], in U937 Cells (PMID 7949469)
- Staurosporine promotes the reaction [Cytarabine results in increased apoptotic DNA fragmentation], in HL-60 Cells (PMID 7949469)
- Staurosporine results in increased apoptotic DNA fragmentation, in Amnion, Epithelium, Cells, Cultured (PMID 10554762)
- Staurosporine results in increased apoptotic DNA fragmentation, in Sympathetic Nervous System, Cell Line, Tumor (PMID 12180275)
- Staurosporine results in increased apoptotic DNA fragmentation, in Brain, Cell Line, Tumor (PMID 17245372)
- Zinc inhibits the reaction [Staurosporine promotes the reaction [Cytarabine results in increased apoptotic DNA fragmentation]], in U937 Cells (PMID 7949469)
- Zinc inhibits the reaction [Staurosporine promotes the reaction [Cytarabine results in increased apoptotic DNA fragmentation]], in HL-60 Cells (PMID 7949469)
- Staurosporine results in increased apoptotic nuclear changes, in HT29 Cells (PMID 34635930)
- [Air Pollutants results in increased abundance of Particulate Matter] inhibits the reaction [Staurosporine results in increased apoptotic process], in Bronchi, Epithelial Cells, Cell Line (PMID 26419736)
- Aurintricarboxylic Acid inhibits the reaction [Staurosporine results in increased apoptotic process], in HL-60 Cells (PMID 11853698)
- Aurintricarboxylic Acid inhibits the reaction [Staurosporine results in increased apoptotic process], in Blood Cells, Cell Line, Tumor (PMID 11853698)
- BST2 mutant form promotes the reaction [Staurosporine affects apoptotic process], in Breast, Tumor Cells, Cultured (PMID 23840623)
- Carbonyl Cyanide p-Trifluoromethoxyphenylhydrazone affects the reaction [Staurosporine results in increased apoptotic process], in Blood Cells, Cell Line, Tumor (PMID 11853698)
- Congo Red inhibits the reaction [Staurosporine results in increased apoptotic process], in Neuroglia, Cell Line, Tumor (PMID 17234824)
- Cytidine Diphosphate Choline inhibits the reaction [Staurosporine results in increased apoptotic process], in Neurons, Cell Line, Tumor (PMID 12443983)
- ginkgolide B inhibits the reaction [Staurosporine results in increased apoptotic process], in Human Umbilical Vein Endothelial Cells (PMID 26775663)
- Glucose inhibits the reaction [[S-Nitrosoglutathione results in increased abundance of Nitric Oxide] inhibits the reaction [Staurosporine results in increased apoptotic process]], in Jurkat Cells (PMID 10222263)
- Glucose inhibits the reaction [[S-Nitroso-N-Acetylpenicillamine results in increased abundance of Nitric Oxide] inhibits the reaction [Staurosporine results in increased apoptotic process]], in Jurkat Cells (PMID 10222263)
- Heparin inhibits the reaction [Staurosporine results in increased apoptotic process], in Trophoblasts (PMID 16556679)
- Indomethacin inhibits the reaction [Staurosporine results in increased apoptotic process], in Amnion, Epithelium, Cells, Cultured (PMID 10554762)
- L 709049 inhibits the reaction [Staurosporine results in increased apoptotic process], in Gingiva, Fibroblasts, Cells, Cultured (PMID 16927020)
- MCL1 mutant form promotes the reaction [Staurosporine results in increased apoptotic process], in Adipocytes, Cell Line, Tumor (PMID 15217956)
- Nicotine inhibits the reaction [Staurosporine results in increased apoptotic process], in Gingiva, Fibroblasts, Cell Line (PMID 14718647)
- Nicotine inhibits the reaction [Staurosporine results in increased apoptotic process], in Gingiva, Fibroblasts, Cells, Cultured (PMID 16927020)
- Nitric Oxide affects the reaction [Nicotine inhibits the reaction [Staurosporine results in increased apoptotic process]], in Gingiva, Fibroblasts, Cells, Cultured (PMID 16927020)
- [Nitroprusside results in increased abundance of Nitric Oxide] inhibits the reaction [Staurosporine results in increased apoptotic process], in Gingiva, Fibroblasts, Cells, Cultured (PMID 16927020)
- NOS2 protein affects the reaction [Nicotine inhibits the reaction [Staurosporine results in increased apoptotic process]], in Gingiva, Fibroblasts, Cells, Cultured (PMID 16927020)
- NR1I2 protein affects the reaction [ginkgolide B inhibits the reaction [Staurosporine results in increased apoptotic process]], in Human Umbilical Vein Endothelial Cells (PMID 26775663)
- Piroxicam inhibits the reaction [Staurosporine results in increased apoptotic process], in Amnion, Epithelium, Cells, Cultured (PMID 10554762)
- Silybin inhibits the reaction [Staurosporine promotes the reaction [Acetaldehyde results in increased apoptotic process]], in Hep G2 Cells (PMID 35158046)
- Silybin inhibits the reaction [Staurosporine promotes the reaction [Acetaldehyde results in increased apoptotic process]], in Liver, Cell Line, Tumor (PMID 35158046)
- Silybin inhibits the reaction [Staurosporine promotes the reaction [Ethanol results in increased apoptotic process]], in Hep G2 Cells (PMID 35158046)
- Silybin inhibits the reaction [Staurosporine promotes the reaction [Ethanol results in increased apoptotic process]], in Liver, Cell Line, Tumor (PMID 35158046)
- [S-Nitrosoglutathione results in increased abundance of Nitric Oxide] inhibits the reaction [Staurosporine results in increased apoptotic process], in Jurkat Cells (PMID 10222263)
- [S-Nitroso-N-Acetylpenicillamine results in increased abundance of Nitric Oxide] inhibits the reaction [Staurosporine results in increased apoptotic process], in Jurkat Cells (PMID 10222263)
- Staurosporine affects apoptotic process, in Breast, Tumor Cells, Cultured (PMID 23840623)
- Staurosporine inhibits the reaction [Nocodazole results in increased apoptotic process], in Jurkat Cells (PMID 15907805)
- Staurosporine inhibits the reaction [Paclitaxel results in increased apoptotic process], in Jurkat Cells (PMID 15907805)
- Staurosporine promotes the reaction [Acetaldehyde results in increased apoptotic process], in Hep G2 Cells (PMID 35158046)
- Staurosporine promotes the reaction [Acetaldehyde results in increased apoptotic process], in Liver, Cell Line, Tumor (PMID 35158046)
- Staurosporine promotes the reaction [Ethanol results in increased apoptotic process], in Hep G2 Cells (PMID 35158046)
- Staurosporine promotes the reaction [Ethanol results in increased apoptotic process], in Liver, Cell Line, Tumor (PMID 35158046)
- Staurosporine promotes the reaction [Lidocaine results in increased apoptotic process], in Gingiva, Fibroblasts, Cells, Cultured (PMID 21047305)
- Staurosporine promotes the reaction [TYMP inhibits the reaction [Nocodazole results in increased apoptotic process]], in Jurkat Cells (PMID 15907805)
- Staurosporine promotes the reaction [TYMP inhibits the reaction [Paclitaxel results in increased apoptotic process]], in Jurkat Cells (PMID 15907805)
